# Jeune thoracic dystrophy
Organism: Homo sapiens
Source: DisGeNet, disease

Members (10):
- CEP120, DYNC2H1, DYNC2I1, DYNC2I2, DYNC2LI1, IFT140, IFT172, IFT80, TTC21B, WDR19